Reaction: H+ + NADPH + D-Erythrulose <-> NADP+ + D-Threitol (SABIO-RK)

Gallus gallus: erythrulose reductase (EC 1.1.1.162).
  - H+ + NADPH + D-Erythrulose => NADP+ + D-Threitol; 25 °C; Km(D-Erythrulose) 0.00038 M, Km(NADPH) 7.9e-06 M